Globoside NeuAc(a2-8)-MSGG (t18:0)
==================================

SwissLipids class SLM:000758201.
Synonyms: alpha-NeuAc-(2->8)-alpha-NeuAc-(2->3)-beta-D-Gal-(1->3)-beta-D-GalNAc-(1->3)-alpha-D-Gal-(1->4)-beta-D-Gal-(1->4)-beta-D-Glc-(1<->1')-ceramide(t18:0)
Parent class: Globoside NeuAc(a2-8)-MSGG 
Formula: C73H123N4O45R
SMILES: [C@H]([C@@H]([C@@H](CCCCCCCCCCCCCC)O)O)(NC(=O)*)CO[C@@H]1O[C@@H]([C@@H](O[C@@H]2O[C@@H]([C@H](O[C@@H]3[C@@H]([C@@H](O[C@H]4[C@@H]([C@H]([C@H]([C@H](O4)CO)O)O[C@H]5[C@@H]([C@@H](O[C@]6(O[C@@]([C@@H]([C@H](C6)O)NC(C)=O)([H])[C@@H]([C@@H](CO[C@]7(O[C@@]([C@@H]([C@H](C7)O)NC(C)=O)([H])[C@@H]([C@@H](CO)O)O)C([O-])=O)O)O)C([O-])=O)[C@H]([C@@H](CO)O5)O)O)NC(C)=O)[C@H]([C@@H](CO)O3)O)O)[C@@H]([C@H]2O)O)CO)[C@@H]([C@H]1O)O)CO
ChEBI: CHEBI:141041
Lipid structures in the class: 85